Reaction: L-ascorbic acid 2-phosphate + H2O = 3 H(+) + L-ascorbate + phosphate
Mass and charge balanced.

The same reaction in each source database:
- MetaCyc: 2-phospho-L-ascorbate + H2O => L-ascorbate + phosphate

Names: phosphoascorbate dephosphorylation
EC numbers: 3.1.3
Source identifiers: MetaCyc 2-PHOSPHOASCORBATE-DEPHOSPHORYLATION-RXN
MetaNetX MNXR197413
